2-Amino-5-oxohexanoate (cpd03457) in ModelSEED biochemistry

formula C6H11NO3, charge 0, mass 145.0; SMILES CC(=O)CCC([NH3+])C(=O)[O-]; InChIKey KSIJECNNZVKMJG-UHFFFAOYSA-N

KEGG C05825; MetaCyc CPD-19826

Formed in:
- H2O + NAD + 2,5-Diaminohexanoate <=> NADH + NH3 + H+ + 2-Amino-5-oxohexanoate (rxn03204, EC 1.4.1.12)
- H2O + NADP + 2,5-Diaminohexanoate <=> NADPH + NH3 + H+ + 2-Amino-5-oxohexanoate (rxn03205, EC 1.4.1.12)
- H2O + 2,5-Diaminohexanoate + NAD-P-OR-NOP <=> NH3 + H+ + 2-Amino-5-oxohexanoate + NADH-P-OR-NOP (rxn41983, EC 1.4.1.12)
Consumed in:
- 2-Amino-5-oxohexanoate => H2O + H+ + 1-pyrroline-2-methyl-5-carboxylate (rxn47601)